Slit3 (MGI:MGI:1315202)
GO-CAM causal activity model. Organism: Mus musculus.

Annotated activities:
- Slit3 acts causally upstream of or within axon guidance [direct assay: PMID 12954717]
- Slit3 acts causally upstream of or within negative regulation of cell population proliferation [genetic interaction: PMID 18829537]
- Slit3 acts causally upstream of or within negative regulation of gene expression [genetic interaction: PMID 18829537]
- Slit3 acts causally upstream of or within animal organ morphogenesis [genetic interaction: PMID 15091338]
- Slit3 has signaling receptor binding [author statement supported by traceable reference: PMID 12954717]
Other statements:
- Slit3 (located in extracellular region) [direct assay: PMID 12954717]